Bach2 (BTB and CNC homology, basic leucine zipper transcription factor 2)
Mus musculus, PhosphoSitePlus regulatory sites

Protein type: DNA-binding; Transcription factor
UniProt: P97303

Modified sites with a known effect (7):
- K201 sumoylation: TAIPVAEkEEALLPE | function: intracellular localization | process: transcription, inhibited | note: formation of PML bodies | PMID 15060166
- K275 sumoylation: GLPMGQIkSEPPSEE | function: intracellular localization | process: transcription, inhibited | note: formation of PML bodies | PMID 15060166
- K420 sumoylation: PGPETLCkQEGELDR | function: intracellular localization | process: transcription, inhibited | note: formation of PML bodies | PMID 15060166
- S509 phosphorylation: PIKVCPRsPPLETRT | function: intracellular localization; activity, inhibited | process: transcription, induced | note: increased repressor activity of Bach2 S509A and Bach2 S535A mutants was observed | PMID 26620562
- S520 phosphorylation: ETRTRTSsSCSSYSY | function: activity, induced; intracellular localization | process: translation, induced | note: nuclear exclusion | PMID 27158840
- S535 phosphorylation: AEDGSGGsPCSLPLC | function: protein degradation; intracellular localization; activity, inhibited | process: transcription, induced | note: cytoplasmic localization; increased repressor activity of Bach2 S509A and Bach2 S535A mutants was observed | PMID 26620562; 28993481
- K579 sumoylation: NQVRPQIkCEQSYGT | function: intracellular localization | process: transcription, inhibited | note: formation of PML bodies | PMID 15060166
